Combination of 1H NMR- and GC-MS-Based Metabonomics to Study on the Toxicity of Coptidis Rhizome in Rats
Combination of 1H NMR- and GC-MS-Based Metabonomics to Study on the Toxicity of Coptidis Rhizome in Rats. Yuting Zhou, et al. PLoS One. 2014;9(2):e88281. PMC3914965, F10

The network of the potential biomarkers changing according to the KEGG PATHWAY.
